SMPD1 (Homo sapiens): relations recorded in PhosphoSitePlus

SMPD1 has its phosphorylation controlled by PRKCD [PMID 17303575, 17698617].